danshen dripping pill
Rattus norvegicus, Comparative Toxicogenomics Database, MeSH C000604051

Danshen dripping pill results in decreased expression of protein:
- Abcg3l4, Aqr, Arfrp1, Arl6ip6, Bdh1, Bet1l, Cd1d1, Cenpv, Coq7, Ddx3y, Dimt1, Ehd3, Esam, Gimap9, Lyrm4, Myo1g, Naa35, Ppp1ca, Prex2, Pvalb, Rasgrf2, Rbmx, Rilpl1, Rwdd1, Siae, Tmem209 (PMID 31838051)

Danshen dripping pill results in increased expression of protein:
- Clec2g, Cmc1, Cpsf6, Dop1b, Ednrb, Gnpnat1, Jchain, Lipt2, Nf2, Numbl, Rbm3, Slc17a2, Slc38a10, Tmbim1, Vps18 (PMID 31838051)

Effects on cell and tissue processes:
- danshen dripping pill inhibits the reaction [Norepinephrine results in increased vasoconstriction], in Aorta, Thoracic (PMID 31838051)
